Reaction: O-[S-(2E)-2-enoylpantetheine-4'-phosphoryl]-L-serine(1-) residue (CHEBI:78784) + hydron (CHEBI:15378) + NADPH(4-) (CHEBI:57783) => O-(S-2,3-saturated acylpantetheine-4'-phosphoryl)serine(1-) residue (CHEBI:78785) + NADP(3-) (CHEBI:58349)

Mechanism proposal 1 (rating 3 of 3): The proposed mechanism is based on analogy with the prokaryotic enoyl thioester reductases such as InhA. A hydride is transferred from NADPH to the beta position of the alpha-beta unsaturated carbonyl substrate (Michael addition) to give an enol(ate) intermediate. The hydroxy group of Tyr 79 acts as an electrophilic catalyst by forming a hydrogen bond to the substrate carbonyl to stabilise the intermediate and the transition state leading to it.
Step 1. Tyr79 acts as an electrophilic catalyst by hydrogen bonding to the carbonyl group of alpha-beta unsaturated carbonyl substrate. A hydride is transferred from NADPH to the beta-position in a conjugate addition reaction, forming an intermediate enolate and NADP.
Step 2. The enolate intermediate collapses and the substrate is protonated at the alpha-carbon, forming the reduced product.
Chemical components: michael addition, overall product formed, hydride transfer, intermediate collapse, cofactor used, overall reactant used, intermediate formation, proton transfer, aromatic unimolecular elimination by the conjugate base
References: (PMID:10521269); (PMID:12614607)

Catalytic residues:
- Tyr79 (Tyr79 in PDB 1guf chain A, CATH 3.90.180.10): electrostatic stabiliser, increase electrophilicity

The enzyme is enoyl-[acyl-carrier-protein] reductase (NADPH, B-specific) (EC 1.3.1.10), M-CSA entry 620. Reference protein: ETR1 (Q8WZM3) of Candida tropicalis (Yeast).
2-enoyl thioester reductases catalyse the reduction of trans-2-enoyl acyl carrier protein/coenzyme A to acyl carrier protein/coenzyme A. Yeast enzymes, such as Etr1p and Mrf1p, are responsible for the NADPH dependent reaction in mitochondrial fatty acid synthesis, and are indispensible for respiratory function in yeast. They belong to the medium chain dehydrogenases/reductases (MDR) superfamily and are structurally distinguishable from the prokaryotic 2-enoyl thioester which belong to the short chain dehydrogenases/reductases (SDR) superfamily. The Candida tropicalis genes ETR1 and ETR2 both encode enzymatically active 2-enoyl thioester reductases, which can form both homodimers and heterodimers.
